Pathway figure: Molecular mechanisms of high UA-inducing oxidative stress, insulin resistance, endoplasmic reticulum stress, and endothelial dysfunction
Paper: Uric Acid and Cardiovascular Disease: An Update From Molecular Mechanism to Clinical Perspective. Wei Yu, et al. Front Pharmacol. 2020;11:582680. PMC7701250, Figure 1
Automatic matches of the figure's words to Mus musculus gene names (unchecked): pc, pk, Hmgb1

Caption: The molecular mechanisms of high UA-inducing oxidative stress, insulin resistance, endoplasmic reticulum stress, and endothelial dysfunction. (A) High UA activating the ERK/p38 signal pathway and inhibiting the Nrf2 and PI3K/Akt signal pathway, leading to an increase in the production of ROS. Increased ROS triggers IRS1/Akt phosphorylation to induce insulin resistance in cardiomyocytes. (B) High UA induces endothelial cell apoptosis and endothelial dysfunction through endoplasmic reticulum stress and the HMGB1/RAGE pathway. eNOS, endothelial nitric oxide synthase; ER, endoplasmic reticulum; ERK, extracellular signal-regulated kinase; HMGB1, high mobility group box chromosomal protein 1; NF-κB, nuclear factor κB; NO, nitric oxide; Nrf2, NF-E2-related factor 2; p-AKT, phospho-Akt; PI3K, phosphatidylinositol 3-kinase; p-IRS1, phospho-insulin receptor substrate 1; PKC, protein kinase C; RAGE, receptor for advanced glycation end products; ROS, reactive oxygen species; UA, uric acid.
